Reaction class: C5a-C8y:O5a+*-*+C8y:C1b+N1b-C1b+N4x; C6a-C8y:O6a+*-*+C8y:C8y+O6a-C8y+O5x
KEGG reaction class RC03613 (atom-type changes at the reaction centre, the different atoms and the matched atoms)

Substrate-product pairs
  2-Heptyl-3-hydroxy-quinolone / N-Octanoylanthranilate

Reactions
  2-Heptyl-3-hydroxy-quinolone + Oxygen <=> N-Octanoylanthranilate + CO (R13727)

Pathways
  Phenazine biosynthesis (rn00405)
  Metabolic pathways (rn01100)
  Biosynthesis of secondary metabolites (rn01110)

Orthologs
  2-heptyl-3-hydroxy-4(1H)-quinolone dioxygenase [EC:1.13.11.-] (K29172)
